drb (ZFIN:ZDB-GENE-070117-2027)
Organism: Danio rerio
Type: Gene Ontology causal activity model

Annotated activities:
- ZDB-GENE-070117-2027 acts causally upstream of or within notochord development [PMID 9007234]